Transcription factor: ZBTB7A (zinc finger and BTB domain containing 7A)
Species: Homo sapiens
Database: OmniPath curated transcription factor targets

Targets, with the resources that list them (251):
- TADA3: ENCODE-proximal
- HYAL1: ENCODE-distal
- RTN4: ENCODE-proximal
- PPP1R14B: ENCODE-proximal
- UBAC1: ENCODE-distal
- GSE1: DoRothEA, ENCODE-proximal, ReMap
- PLCB3 (phospholipase C beta 3): ENCODE-proximal
- REX1BD: ENCODE-proximal
- PBX2: ENCODE-proximal
- IL13RA2: ENCODE-distal
- RAC3: ENCODE-proximal
- NRARP: DoRothEA, ENCODE-proximal, ReMap
- LRPPRC: ENCODE-distal
- OSBPL9: ENCODE-proximal
- ADAMTSL5: ENCODE-proximal
- PLEC: ARACNe-GTEx, DoRothEA, ENCODE-proximal, ReMap
- FAM20B: ENCODE-proximal
- NOXA1: ENCODE-proximal
- PI4KA: ENCODE-proximal
- ZDHHC8: ENCODE-proximal
- ZBTB37: ENCODE-proximal
- IGSF1: ENCODE-distal
- PRMT1: ENCODE-proximal
- ACTG1: DoRothEA, ENCODE-proximal, ReMap
- POLR2J3: ENCODE-distal
- ARID3A: DoRothEA, ENCODE-proximal, ReMap
- COMT: DoRothEA, ENCODE-proximal, HOCOMOCO, ReMap
- SH2B3: DoRothEA, ENCODE-proximal, ReMap
- TRMT2A: ENCODE-proximal
- P2RX6: ENCODE-proximal
- CERCAM: ENCODE-proximal
- EML4: ENCODE-distal
- TMEM263: ENCODE-proximal
- ACBD4: ENCODE-proximal
- ZNF767P: ENCODE-proximal
- MDK: ENCODE-proximal
- SLC35B2: ENCODE-proximal
- ASGR2: ENCODE-distal
- C6orf47: ENCODE-proximal
- ECD: ENCODE-distal
- JUND: ENCODE-proximal
- HEBP2: ENCODE-proximal
- SLC2A5: ENCODE-distal
- STMN1: ENCODE-proximal
- TXNRD2: DoRothEA, ENCODE-proximal, ReMap
- TNRC18: DoRothEA, ENCODE-proximal, ReMap
- SLC25A1: ENCODE-proximal
- ARVCF: DoRothEA, ENCODE-proximal, ReMap
- ZYX: ENCODE-proximal
- R3HDM4 (R3H domain containing 4): DoRothEA, ENCODE-proximal, ReMap
- CIB2: ENCODE-proximal
- PLPPR3: ENCODE-proximal
- ADD1: ENCODE-proximal
- NYAP1: ENCODE-proximal
- ZBTB7B: ARACNe-GTEx, DoRothEA, ENCODE-proximal, ReMap
- VARS1: ENCODE-proximal
- COX20 (cytochrome c oxidase assembly factor COX20): ENCODE-proximal
- BBC3: DoRothEA, ENCODE-proximal, ReMap
- CACNA2D4: ENCODE-distal
- FASTK: ENCODE-proximal
- CBFA2T3: DoRothEA, ENCODE-proximal, ReMap
- PPIL2: ENCODE-proximal
- TNNI3: ENCODE-proximal
- ZFP36: ENCODE-proximal
- ZFTA: ENCODE-proximal
- TANGO2: ENCODE-proximal
- AKR1C1: ENCODE-distal
- MARK4: ARACNe-GTEx, DoRothEA, ENCODE-proximal, ReMap
- SLC4A2: ENCODE-proximal
- QKI: ENCODE-distal
- EBI3: ENCODE-distal
- TGFB1: ENCODE-proximal
- HSPA1L: ENCODE-proximal
- SLC13A5: ENCODE-distal
- LRRC61: ENCODE-proximal
- NUDT1: ENCODE-distal
- LYL1: DoRothEA, ENCODE-distal, ENCODE-proximal, ReMap
- FIBCD1: DoRothEA, ENCODE-proximal, ReMap
- PDE4A (phosphodiesterase 4A): DoRothEA, ENCODE-proximal, ReMap
- TOP3B: ENCODE-proximal
- SLC38A10: ENCODE-proximal
- KISS1R (KISS1 receptor): ENCODE-proximal
- GAMT: ENCODE-proximal
- AIF1L: DoRothEA, ENCODE-proximal, ReMap
- MAP7D1: ENCODE-proximal
- PLCD3: ENCODE-proximal
- CCL14: ENCODE-distal
- NOTUM: ENCODE-distal
- ANK1: ENCODE-proximal
- RASGRP2: ENCODE-proximal
- BHLHE40: DoRothEA, ENCODE-proximal, HOCOMOCO, ReMap
- N4BP2: ENCODE-proximal
- TMEM198: ENCODE-proximal
- GP1BB: ENCODE-proximal
- MAPK1: ENCODE-proximal
- AMN: ENCODE-distal
- PRAME: ENCODE-proximal
- NBPF1: ENCODE-proximal
- KREMEN2: ENCODE-proximal
- CA5A: ENCODE-distal
- PLEKHH3: ENCODE-proximal
- MAFG: ENCODE-proximal
- VWA7: ENCODE-proximal
- MSH5: ENCODE-proximal
- ZNF280B: ENCODE-proximal
- PDLIM7: ENCODE-proximal
- FGFR3: DoRothEA, ENCODE-distal, ReMap
- C3: DoRothEA, ENCODE-distal, ReMap
- MYEOV: ENCODE-distal
- DDAH2: ENCODE-proximal
- KMT2C: ENCODE-proximal
- PFKP: CollecTRI, DoRothEA, JASPAR, TRRUST; PMID 25184678
- EML2: DoRothEA, ENCODE-proximal, JASPAR, ReMap
- GPR3: ENCODE-proximal
- ISYNA1: ENCODE-proximal
- SDF2L1: ENCODE-proximal
- ABCB10: ENCODE-proximal
- CRKL: ENCODE-proximal
- CD7: ENCODE-distal
- ASPSCR1: DoRothEA, ENCODE-distal, ENCODE-proximal, JASPAR, ReMap
- FSCN1 (fascin actin-bundling protein 1): DoRothEA, ENCODE-proximal, ReMap
- JUNB: ENCODE-proximal
- TUBB2A: ENCODE-proximal
- ETFB: ENCODE-distal
- CLIC1: ENCODE-proximal
- COMP: CollecTRI, DoRothEA, ExTRI, NTNU.Curated, ReMap, TRRUST; PMID 15337766, 17485346
- NR5A1 (nuclear receptor subfamily 5 group A member 1): ENCODE-distal
- LTBP4: DoRothEA, ENCODE-proximal, ReMap
- IGF2BP1: DoRothEA, ENCODE-proximal, HOCOMOCO, ReMap
- FKBP2: ENCODE-proximal
- MYC: CollecTRI, DoRothEA, ENCODE-proximal, GEREDB, TRRUST; PMID 17189472
- IER2: ENCODE-proximal
- ECE1: ARACNe-GTEx, DoRothEA, ENCODE-distal, ReMap
- MEPCE: ENCODE-proximal
- CCDC116: ENCODE-proximal
- PHF13: ENCODE-proximal
- CDKN2A: CollecTRI, DoRothEA, ExTRI, GEREDB, NTNU.Curated, SIGNOR, TRRUST; PMID 15662416, 17189472, 18596985, 19244234, 24382891
- PRR3: ENCODE-proximal
- TRIM50: ENCODE-distal
- YDJC: ENCODE-proximal
- DVL1: DoRothEA, ENCODE-proximal, ReMap
- CEBPB: ENCODE-proximal
- GATA2: DoRothEA, ENCODE-proximal, ReMap
- MRPL40: ENCODE-proximal
- PKM: CollecTRI, DoRothEA, ExTRI, TRRUST; PMID 25184678
- HSPA1B: ENCODE-proximal
- ACTR3C: ENCODE-proximal
- VASP: ENCODE-proximal
- DPEP1: DoRothEA, ENCODE-distal, ReMap
- DGCR6L: ENCODE-proximal
- ACHE: ENCODE-proximal
- SLC16A3: DoRothEA, ENCODE-proximal, ReMap
- MST1 (macrophage stimulating 1): ENCODE-distal
- FABP3: ENCODE-distal
- CD63: ENCODE-proximal
- PPP1R18: ENCODE-proximal
- RHOC: ENCODE-proximal
- DBNDD1: ENCODE-proximal
- LZTR1: ENCODE-proximal
- SEPTIN5: DoRothEA, ENCODE-proximal, ReMap
- SOCS1: ENCODE-proximal
- TRAF4: ENCODE-proximal
- DCAF6: ENCODE-proximal
- FAAP20: DoRothEA, ENCODE-proximal, ReMap
- AP1G2 (adaptor related protein complex 1 subunit gamma 2): ENCODE-distal
- RCOR2: ENCODE-proximal
- LBH: ENCODE-distal
- SLC29A2: ENCODE-proximal
- MED15: DoRothEA, ENCODE-proximal, ReMap
- SSBP3 (single stranded DNA binding protein 3): DoRothEA, ENCODE-proximal, ReMap
- TMEM63B: ENCODE-proximal
- UBE2E3: ENCODE-proximal
- RPL13A: ENCODE-distal
- RRM2: ENCODE-proximal
- RREB1: ENCODE-proximal
- PYM1: ENCODE-proximal
- KAT2B: ENCODE-proximal
- FLNC: ENCODE-proximal
- PTGIR: ENCODE-distal
- COL9A3: DoRothEA, ENCODE-distal, ReMap
- TFR2: ENCODE-proximal
- AKR1C3: ENCODE-distal
- SPON2: ENCODE-distal
- MKNK2: DoRothEA, ENCODE-proximal, HOCOMOCO, ReMap
- BRD2: ENCODE-proximal
- ANP32B: ENCODE-proximal
- SRF: ENCODE-proximal
- GPX2: ENCODE-distal
- BCR: ARACNe-GTEx, DoRothEA, ENCODE-proximal, ReMap
- RPS8: ENCODE-proximal
- SRPK2: ENCODE-proximal
- CASKIN2: DoRothEA, ENCODE-proximal, ReMap
- BPIFB2: ENCODE-distal
- ARPC4: ENCODE-proximal
- PRDM15: ENCODE-proximal
- VEGFA: DoRothEA, ENCODE-proximal, ReMap
- DSCR8: ENCODE-distal
- MBNL3: ENCODE-distal
- CIZ1: ENCODE-proximal
- ZBTB7A: CollecTRI, ENCODE-proximal, ExTRI; PMID 17485346, 18355317, 18368381, 19723341, 22447046, 23027183
- HMGA1: ENCODE-proximal
- ST6GALNAC6: ENCODE-proximal
- PPP1R35: ENCODE-proximal
- SNAP29: ENCODE-proximal
- PLEKHM2 (pleckstrin homology and RUN domain containing M2): ENCODE-proximal
- YPEL1 (yippee like 1): ENCODE-proximal
- CTCFL: ENCODE-proximal
- DSCR4: ENCODE-distal
- FOS: CollecTRI, DoRothEA, GEREDB, TRRUST; PMID 17189472
- FAM78A: DoRothEA, ENCODE-proximal, ReMap
- SLC27A4: ENCODE-proximal
- CLCN6 (Cl-/H+ antiporter 6): ENCODE-proximal
- CUTA: ENCODE-proximal
- KLHL22: ENCODE-proximal
- MTHFR: ENCODE-proximal
- TOR4A: ENCODE-proximal
- ESYT2: ENCODE-proximal
- DLK1: ENCODE-distal
- NFIC: ARACNe-GTEx, DoRothEA, ENCODE-proximal, ReMap
- ARHGAP45: DoRothEA, ENCODE-proximal, HOCOMOCO, ReMap
- ADAMTSL4 (ADAMTS like 4): ENCODE-proximal
- ACTB: DoRothEA, ENCODE-proximal, JASPAR, ReMap
- RANBP1: ENCODE-proximal
- MIDN: ENCODE-proximal
- ISM2: ENCODE-distal
- KLF16 (KLF transcription factor 16): ENCODE-proximal
- AGAP3 (ArfGAP with GTPase domain, ankyrin repeat and PH domain 3): DoRothEA, ENCODE-proximal, ReMap
- CBS: ENCODE-proximal
- CHPF: ENCODE-proximal
- RTN4R: DoRothEA, ENCODE-proximal, ReMap
- SERTAD1: ENCODE-proximal
- DHRS2 (dehydrogenase/reductase 2): ENCODE-distal
- MRPL14: ENCODE-proximal
- DNM1 (dynamin 1): DoRothEA, ENCODE-proximal, ReMap
- ATP5F1D: ENCODE-proximal
- HIRA: ENCODE-proximal
- HEPACAM: ENCODE-distal
- CSNK2B: ENCODE-proximal
- CLTCL1: ENCODE-proximal
- HES4 (hes family bHLH transcription factor 4): ENCODE-proximal
- TMUB1 (transmembrane and ubiquitin like domain containing 1): ENCODE-proximal
- SLC12A4: ENCODE-proximal
- PHF19: ENCODE-proximal
- PLEKHG2: ENCODE-proximal
- CUX1: DoRothEA, ENCODE-proximal, HOCOMOCO, ReMap
- TSPOAP1: ENCODE-proximal
- PELP1: ENCODE-proximal
- NR6A1: ENCODE-proximal
- THAP7: ENCODE-proximal
- CDC42EP2 (CDC42 effector protein 2): ENCODE-proximal
- SLC2A3 (solute carrier family 2 member 3): CollecTRI, ExTRI, TRRUST; PMID 25184678
